The summarization of network-based gene set enrichment analysis procedure
Regulatory Crosstalk of Doxorubicin, Estradiol and TNFα Combined Treatment in Breast Cancer-derived Cell Lines. Isar Nassiri, et al. Sci Rep. 2019;9:15172. PMC6811586, F8

The summarization of network-based gene set enrichment analysis procedure. The main inputs are transcriptomics data, background network, and list of regulators. NASFinder is applied to the sets of functionally related genes to identify the biological context (topology) which connects the molecules of interest together and their main regulator (e.g. receptors). Then, the significant sub-networks are used for pathway functional analysis and calculation of network activity score.
